Text mining of the figure suggests these Homo sapiens genes: BIN2, RTE1, ERF, EBF1, EBF2

Caption: Analysis of gene expression related to hormone signaling pathways. The red boxes in the hormone signaling pathway indicate that the expression of the corresponding genes is upregulated underγ-PGA treatment, while the blue boxes indicate that the expression of the corresponding genes is downregulated under γ-PGA treatment. The heatmap shows the log2FC value of the γ-PGA treatment group compared to the control group
Paper: Unveiling the molecular mechanisms of γ-polyglutamic acid-mediated drought tolerance in cotton through transcriptomic and physiological analyses. Ziyu Wang, et al. BMC Plant Biol. 2025;25(NA). PMC11948946, F8
Pathway figure: Analysis of gene expression related to hormone signaling pathways
